L-erythro-3,5-diaminohexanoate dehydrogenase
EC 1.4.1.11
Class: Oxidoreductases > Acting on the CH-NH2 group of donors > With NAD+ or NADP+ as acceptor
Systematic name: L-erythro-3,5-diaminohexanoate:NAD+ oxidoreductase (deaminating)
Also called: L-3,5-diaminohexanoate dehydrogenase

## Reaction
- L-erythro-3,5-diaminohexanoate + H2O + NAD+ = (S)-5-amino-3-oxohexanoate + NH3 + NADH + H+

## Reactions in KEGG
- (3S,5S)-3,5-Diaminohexanoate + H2O + NAD+ <=> (S)-5-Amino-3-oxohexanoic acid + Ammonia + NADH + H+ (R03349)

## Substrates
- L-erythro-3,5-diaminohexanoate; H2O; NAD+

## Products
- (S)-5-amino-3-oxohexanoate; NH3; NADH; H+

## Pathways
- Lysine degradation (map00310)
- Metabolic pathways (map01100)

## Orthologs
- L-erythro-3,5-diaminohexanoate dehydrogenase (kdd, K18012)

## History
- EC 1.4.1.11 created 1976

## References
- Baker JJ et al. Purification and properties of L-erythro-3,5-diaminohexanoate dehydrogenase from a lysine-fermenting Clostridium. J Biol Chem 247:7724-34 (1972) PMID:4344229
